Cabp1 (MGI:MGI:1352750)
GO-CAM causal activity model. Organism: Mus musculus.

Other statements:
- Cabp1 (located in Golgi membrane) [GO_REF:0000008]
- Cabp1 (located in plasma membrane) [GO_REF:0000008]